A biochemical reaction

[Equation]
2-Acyl-sn-glycero-3-phosphoethanolamine + H2O <=> Fatty acid + sn-Glycero-3-phosphoethanolamine

[Compounds]
  H2O (C00001, H2O)
  Fatty acid (C00162, CHO2R)
  sn-Glycero-3-phosphoethanolamine (C01233, C5H14NO6P)
  2-Acyl-sn-glycero-3-phosphoethanolamine (C05973, C6H13NO7PR)

[Substrate-product pairs]
  sn-Glycero-3-phosphoethanolamine / 2-Acyl-sn-glycero-3-phosphoethanolamine (RC00037)
  Fatty acid / 2-Acyl-sn-glycero-3-phosphoethanolamine (RC00094)

[Pathways]
  Glycerophospholipid metabolism (map00564)

This reaction is L-2-lysophosphatidylethanolamine aldehydohydrolase.
KEGG reaction R03417

[Enzymes]
  lysophospholipase (EC 3.1.1.5)

[Orthologs]
  lysophospholipase II (LYPLA2, K06130): human LYPLA2; Arabidopsis AT3G15650, AT5G20060
  phospholipase B1, membrane-associated (PLB1, PLB, K14621): human PLB1
  lysophospholipid hydrolase (NTE, NRE, K14676): human PNPLA6, PNPLA7; budding yeast NTE1
